# Zur - Cyanobacteria

Organism: Cyanobacteria
Source: RegPrecise 3
Regulator type: Transcription factor
Regulation mode: repressor
Genomes: Synechococcus elongatus PCC 7942 (7 genes); Synechocystis sp. PCC 6803 (5 genes); Synechococcus sp. PCC 7002 (7 genes); Cyanothece sp. PCC 8801 (13 genes); Cyanothece sp. ATCC 51142 (27 genes); Prochlorococcus marinus str. MIT 9313 (3 genes); Synechococcus sp. WH 8102 (4 genes); Nostoc sp. PCC 7120 (22 genes); Thermosynechococcus elongatus BP-1 (4 genes); Trichodesmium erythraeum IMS101 (9 genes); Gloeobacter violaceus PCC 7421 (5 genes); Synechococcus sp. JA-3-3Ab (4 genes); Cyanothece sp. PCC 7425 (9 genes); Microcystis aeruginosa NIES-843 (10 genes)
Most common sites: ATGATAATGATTATCGTTTATTG, TAGGGAATGATAACGATTCTCAA, ATGAGAATAATAATCATTTTTAG, ATGATAATGATTATCATTATTTA, CAATAAACGATAATCATTATCAT, TCGAGAATGATTATCATTTTTTA

Regulated gene orthologs, most conserved first:
- znuA (Zinc ABC transporter, substrate-binding protein): 11 of 14 genomes (slr2043, slr2043, SYNPCC7002_A2501, PCC8801_3888, cce_4862, all0833, tlr2062, Tery_4951, CYA_2532, Cyan7425_1915, MAE_20780)
- znuB (Zinc ABC transporter, ATP-binding protein): 11 of 14 genomes (slr2044, slr2044, SYNPCC7002_A2500, PCC8801_3889, cce_4861, all0832, tlr2063, Tery_4952, CYA_2531, Cyan7425_1914, MAE_20770)
- znuC (Zinc ABC transporter, permease protein): 9 of 14 genomes (slr2045, slr2045, SYNPCC7002_A2499, PCC8801_3890, cce_4860, all0830, Tery_4953, CYA_2529, Cyan7425_1913)
- cce_1484 (Predicted Mn/Zn chelate ABC transporter, substrate-binding protein): 8 of 14 genomes (Synpcc7942_1316, PCC8801_2483, cce_1484, PMT2203, SYNW0971, Tery_3358, glr1694, Cyan7425_0822)
- cce_1485 (Predicted Mn/Zn chelate ABC transporter, ATP-binding protein): 6 of 14 genomes (Synpcc7942_1317, PCC8801_0774, cce_1485, PMT2202, SYNW0970, Cyan7425_0794)
- folE2 (GTP cyclohydrolase I (EC 3.5.4.16)): 6 of 14 genomes (SYNPCC7002_G0128, PCC8801_0864, cce_1501, all4721, Tery_4616, MAE_22860)
- yciC (Putative zinc chaperone, COG0523 family): 6 of 14 genomes (PCC8801_0865, cce_4834, all4722, tlr2276, Tery_4617, MAE_31600)
- cce_1486 (Predicted Mn/Zn chelate ABC transporter, permease protein): 5 of 14 genomes (Synpcc7942_1318, cce_1486, PMT2201, SYNW0969, gll1693)
- hemB2 (Porphobilinogen synthase (EC 4.2.1.24)): 5 of 14 genomes (SYNPCC7002_G0127, PCC8801_0777, cce_1489, all4725, MAE_22850)
- yciC2 (Putative zinc chaperone, COG0523 family): 5 of 14 genomes (PCC8801_0862, cce_1488, all1751, glr0534, Cyan7425_1909)
- COG2319 (WD-40 repeat-containing protein, COG2319 family): 5 of 14 genomes (PCC8801_0863, cce_1487, all1750, glr0535, Cyan7425_1908)
- ompZ (Predicted zink uptake outer membrane protein): 4 of 14 genomes (Synpcc7942_1463, sll1550, tlr1246, MAE_10010)
- zur (Zinc uptake transcription regulator, Fur family): 4 of 14 genomes (sll1937, SYNPCC7002_A2498, cce_4859, Cyan7425_1917)
- PF07992 (Predicted FAD-dependent oxidoreductase, PF07992 family): 4 of 14 genomes (SYNPCC7002_G0132, cce_4863, all4724, Tery_4613)
- alr1199 (Metal-dependent phosphatase): 4 of 14 genomes (cce_1492, alr1199, Tery_4609, MAE_31650)
- thrS2 (Threonyl-tRNA synthetase (EC 6.1.1.3)): 3 of 14 genomes (cce_4835, all4723, MAE_31590)
- alr1197 (Putative metallochaperone, similar to COG0523 family): 3 of 14 genomes (cce_1494, alr1197, MAE_31630)
- alr1198 (Metallophosphoesterase, COG0622 family): 3 of 14 genomes (cce_1493, alr1198, MAE_31640)
- smtA (Predicted zinc-binding metallothionein): 2 of 14 genomes (PCC8801_0861, SYNW0359)
- hisI2 (Phosphoribosyl-AMP cyclohydrolase (EC 3.5.4.19)): 2 of 14 genomes (cce_4845, Tery_2490)
- alr3242 (Zinc-regulated TonB-dependent outer mambrane receptor): 1 of 14 genomes (alr3242)
- alr3243 (ABC transporter, periplasmic binding protein, COG0614 family): 1 of 14 genomes (alr3243)
- omp (Zinc-regulated TonB-dependent outer mambrane receptor): 1 of 14 genomes (alr4028)
- alr4030 (Putative ferredoxin, COG3411 family): 1 of 14 genomes (alr4030)
- alr4031 (ABC transporter, periplasmic binding protein, COG0614 family): 1 of 14 genomes (alr4031)
- alr4032 (ABC transporter, permease protein): 1 of 14 genomes (alr4032)
- alr4033 (ABC transporter, ATP-binding protein): 1 of 14 genomes (alr4033)
- all3515 (Putative outer membrane protein): 1 of 14 genomes (all3515)
- glr0533 (Predicted metal transporter): 1 of 14 genomes (glr0533)
- sufE (Cysteine desulfuration protein): 1 of 14 genomes (CYA_2533)
- Cyan7425_1916 (Hypothetical protein): 1 of 14 genomes (Cyan7425_1916)

Biological process: Zinc homeostasis
Effector: Zinc ion, (Zn2+)
Regulator family: FUR
